Curated lipid reactions of one Homo sapiens enzyme (SwissLipids):

1. geranyl diphosphate + isopentenyl diphosphate => (2E,6E)-farnesyl diphosphate + diphosphate (RHEA:19362)

Name of this entry: FDPS (Farnesyl pyrophosphate synthase, P14324, 2), Homo sapiens.